Text mining of the figure suggests these Homo sapiens genes: TSC1, TSC2, SMS, RICTOR, RHEB, MTOR, EIF4B, EIF4E, RHO, ATG13, ELF3

Caption: Dysregulation of mTOR signaling pathway and mTOR in sleep phenotype of del 2q23.1 and SMS. (a) Significantly altered mTOR signaling pathway due to knockdown of MBD5 or RAI1. Illustration of a key pathway being altered by altered expression due to knockdown of MBD5 or RAI1 in SH-SY5Y cells (Ingenuity Pathway Analysis). The top altered pathway, mTOR signaling (P=0.00329), has a role in proper sleep. Genes highlighted in green were downregulated in MBD5 or RAI1 in knockdown SH-SY5Y cells, and genes in red were upregulated in MBD5 or RAI1 in knockdown SH-SY5Y cells. The darker the color, the higher the fold change in gene expression. Values under each gene represent the fold change. (b) Significantly increased mRNA expression of mTOR in del 2q23.1 and SMS LCLs. Quantitative real-time PCR of mRNA from LCLs from patients with SMS and del 2q23.1 was performed. Data shown are calculated relative to mRNA expression levels from control subjects to assess the expression of mTOR across each syndrome. Data are an average of three independent experiments performed in triplicate. All expression values are calculated relative to control levels set at 1.0. Asterisks indicate significant differences between samples from patients versus control subjects (***P<0.005, and **P<0.05). P-values were determined by unpaired t-test. Error bars represent the SD from the mean.
Paper: MBD5 haploinsufficiency is associated with sleep disturbance and disrupts circadian pathways common to Smith–Magenis and fragile X syndromes. Sureni V Mullegama, et al. Eur J Hum Genet. 2015 Jun;23(6):781-789. PMC4795052, F4
Pathway figure: Dysregulation of mTOR signaling pathway and mTOR in sleep phenotype of del 2q23.1 and SMS
